Ligand: SB 206553
Type: synthetic organic

Targets:
5-HT2A receptor [HTR2A] (antagonist; pKi 5.6-5.8; human; PMID 15322733, 8821530)
5-HT2B receptor [HTR2B] (antagonist; pKi 7.6-8.5; human; PMID 15322733, 15466450)
5-HT2C receptor [HTR2C] (antagonist; pKi 7.8-7.9; human; PMID 15322733, 8821530)